Organism: Homo sapiens
Source: CORUM
Purification: coimmunoprecipitation
Reference: PMID 17478723

Subunits (4):
- BCL10 (BCL10 immune signaling adaptor): B-cell lymphoma/leukemia 10
- CARD11 (caspase recruitment domain family member 11): Caspase recruitment domain-containing protein 11
- FYB1 (FYN binding protein 1): FYN-binding protein 1
- MALT1 (MALT1 paracaspase): Mucosa-associated lymphoid tissue lymphoma translocation protein 1

Complex: FYB-CARMA1-BCL-10-MALT1 complex
FYB (ADAP) was found to be an integral part of the multiprotein complex consisting of the membrane-associated adapter protein CARMA1, the caspase-like protein MALT1, and the adapter protein BCL-10, which is critical for TCR-dependent activation of the I{kappa}B kinase complex and subsequent NF-{kappa}B nuclear translocation.
Functions: plasma membrane; canonical NF-kappaB signal transduction
